# 4-cresol dehydrogenase (hydroxylating) cytochrome subunit
KEGG ortholog K20200
Symbol: pchC

Reactions catalysed:
  4-Cresol + 4 Oxidized azurin + H2O <=> 4-Hydroxybenzaldehyde + 4 Reduced azurin + 4 H+ (R02675)
  2,4-Dimethylphenol + 4 Oxidized azurin + H2O <=> 4-Hydroxy-3-methylbenzaldehyde + 4 Reduced azurin + 4 H+ (R11194)

Pathways:
  Toluene degradation (map00623)
  Microbial metabolism in diverse environments (map01120)

References:
  Kim J et al. Cloning, sequencing, and expression of the structural genes for the cytochrome and flavoprotein subunits of p-cresol methylhydroxylase from two strains of Pseudomonas putida. J Bacteriol 176:6349-61 (1994) PMID:7929007
